CDP-1,2-diisoheptadecanoylglycerol (cpd15683) in ModelSEED biochemistry

formula C46H83N3O15P2, charge -2, mass 979.0

Formed in:
- CTP + 1,2-diisoheptadecanoyl-sn-glycerol 3-phosphate <=> PPi + CDP-1,2-diisoheptadecanoylglycerol (rxn10220, EC 2.7.7.41)
Consumed in:
- L-Serine + CDP-1,2-diisoheptadecanoylglycerol <=> CMP + 2 H+ + Diisoheptadecanoylphosphatidylserine (rxn10226, EC 2.7.8.8)
- Glycerol-3-phosphate + CDP-1,2-diisoheptadecanoylglycerol <=> CMP + Diisoheptadecanoylphosphatidylglycerophosphate (rxn10259, EC 2.7.8.5)